Organism: Homo sapiens

Regulation collected from pathway and interaction resources:
- Signalling regulators without a cited paper, each activates [this gene product]: IRF7 [Wang]
- IRF3 (Interferon regulatory factor 3) induces transcription of [this gene product] [CytReg; PMID 12821121, 19349300]
- IRF7 (Interferon regulatory factor 7) induces transcription of [this gene product] [CytReg; PMID 10938111, 19349300]

Intercellular roles and location: extracellular, ligand, secreted

Target: IFNA7
Identifier: P01567
Protein name: Interferon alpha-7